# YEATS4
Organism: Homo sapiens
Identifier: O95619
Protein name: YEATS domain-containing protein 4

Regulation collected from pathway and interaction resources:
Signalling regulators without a cited paper, each activates YEATS4: MYB [Wang]
Binding partners, no direction known: ANKK1 [HINT, HuRI, IntAct; PMID 32707033, 32296183]; DMAP1 [HINT, InnateDB; PMID 26496610, 33961781, 38331872, 14966270]; MRGBP [HINT, HPRD, SPIKE; PMID 12963728, 15647280, 16230350, 26496610, 33961781, 17145710]; NUMA1 [BioGRID, HINT, HPRD, Lit-BM-17; PMID 11521196, 10913114, 33961781]; RUVBL1 [HINT, SPIKE; PMID 16230350, 26496610, 33961781, 35271311, 17145710]; RUVBL2 [HINT, SPIKE; PMID 16230350, 26496610, 33961781, 35271311, 17145710]; TACC1 [HPRD, Lit-BM-17, SPIKE; PMID 11903063, 17145710]; TFAP2B [HPRD, Lit-BM-17; PMID 16698963]; VPS72 [HINT, SPIKE; PMID 15647280, 26496610, 33961781, 17145710]; ZNHIT1 [HINT, SPIKE; PMID 15647280, 16230350, 26496610, 33961781, 17145710]

Intercellular roles and location: intracellular